Pathway figure: Kinase Inhibition as Treatment for Acute and Chronic Graft-Versus-Host Disease
Paper: Kinase Inhibition as Treatment for Acute and Chronic Graft-Versus-Host Disease. Lukas M. Braun, et al. Front Immunol. 2021;12:760199. PMC8635802, F4
Possible Homo sapiens genes, matched automatically to the figure's text: APC, PLCG1, ITPKB, TH

Caption: Blockade of Inositol 1,4,5-triphosphate 3-kinase B (ITPKB) as a novel treatment for Graft-versus-Host Disease. TCR stimulation activates downstream PLCγ, thereby increasing intracellular IP3 levels. Binding of IP3 to IP3R activates the release of Ca2+ from intracellular storage compartments. Furthermore, STIM stimulate the influx of extracellular Ca2+ to activate NFAT signaling and gene transcription. ITPKB is a rate-limiting step as it catalyzes the formation of IP4 from IP3. IP4 acts as a control mechanism for calcium signaling by blocking the respective channels in the extracellular membrane. Genetic deletion or inhibition of ITPKB disturbs this control mechanism and leads to increased calcium influx, which stimulates pro-apoptotic signaling pathways, leading to activation-induced cell death. Since ITPKB is predominantly found in hematopoietic cells, this kinase is thought to be a novel target molecule for the treatment of GvHD. Adapted from “NFAT Signaling Pathway”, by Biorender.com (2021). Retrieved from https://app.biorender.com/biorender-templates.
